Data on one enzyme class from the literature (BRENDA) (part 1 of 6)
Reaction: RH + H2O2 = ROH + H2O

Reaction and mechanism:
- RH + H2O2 = ROH + H2O (kinetic mechanism, overview); Sulfurisphaera tokodaii [Hayakawa 2014b]

Natural substrates and products:
- ethylbenzene + H2O2 -> 1-phenylethanol + H2O; Sulfurisphaera tokodaii, Sulfurisphaera tokodaii 7 [Hayakawa 2014b]

Substrates and products:
- benzyloxyacetate is not a substrate; Cyclocybe aegerita [Mireles 2021]
- enzyme shows neither brominating nor chlorinating activities; Marasmius rotula [Groebe 2011]
- nicotinic acid, nicotine amide, 3,5-dichloropyridine and perchloropyridine are no substrates; Cyclocybe aegerita [Ullrich 2008]
- no activity with pinosylvin and resveratrol; Chaetomium globosum [Aranda 2018a]
- regioselective hydroxylation of saturated/unsaturated fatty acids is observed at the omega-1 and omega-2 position, but only at the omega-2 position in myristoleic acid. Alkyl esters of fatty acids and monoglycerides are also omga-1 or omega-2 hydroxylated, but di- and tri-glycerides are not modified. Fatty alcohols yield hydroxy derivatives at the omega-1 or omega-2 positions (diols) but also fatty acids and their hydroxy derivatives. The peroxygenase is able to oxyfunctionalize alkanes giving, in addition to alcohols at positions 2 or 3, dihydroxylated derivatives at both sides of the molecule. The predominance of mono- or di-hydroxylated derivatives seems related to the higher or lower proportion of acetone, respectively, in the reaction medium; Coprinopsis cinerea [Babot 2013]
- the Agrocybe aegerita peroxidase has strong brominating as well as weak chlorinating and iodating activities, and catalyzes both benzylic and aromatic hydroxylations; Cyclocybe aegerita [Hofrichter 2006]
- the enzyme also brominates phenol to 2- and 4-bromophenols and selectively hydroxylates naphthalene to 1-naphthol, but shows no laccase activity; Coprinellus radians [Anh 2007]
- the enzyme catalyzes hydrogen peroxide-driven ethylbenzene hydroxylation, as well as styrene epoxidation. The ethylbenzene hydroxylation activity is higher than the styrene epoxidation activity, maybe due to a difference in the binding affinity of the two substrates. The rate-limiting steps of ethylbenzene hydroxylation and styrene epoxidation are the same, and may be any step before formation of the active oxidant; Sulfurisphaera tokodaii, Sulfurisphaera tokodaii 7 [Hayakawa 2014b]
- the enzyme does not oxidize perylene; Cyclocybe aegerita [Aranda 2010]
- the enzyme does not oxidize phenanthrene and perylene; Coprinellus radians [Aranda 2010]
- the enzyme exhibits also haloperoxidase activity as shown by the chlorination or bromination of monochlorodimedone. Ethanol is not oxidized by the peroxidase; Cyclocybe aegerita [Ullrich 2004]
- the enzyme fails to cleave a 4-nitrophenyl-terminated polyethylene glycol; Cyclocybe aegerita [Kinne 2009]
- the enzyme fails to transform isophorone; Coprinopsis cinerea, Marasmius rotula, Marasmius rotula DSM 25031 [Aranda 2019]
- the enzyme is not capable of oxidizing bromide or chloride; Chaetomium globosum, Chaetomium globosum ATCC 6205 [Kiebist 2017]
- the enzyme shows no activity with cortisone and negligible oxidation of prednisone and 11-deoxycortisol; Cyclocybe aegerita [Ullrich 2018]
- the transferred oxygen exclusively originates from the peroxide. Benzylic hydroxylation leads exclusively to the (R)-1-phenylalkanols. For (R)-1-phenylethanol, (R)-1-phenylpropanol and (R)-1-tetralol, the enantiomeric excess reaches >99%. For longer chain lengths, the enantiomeric excesses and total turnover numbers decrease while the number of by-products, e.g. 1-phenylketones, increase; Cyclocybe aegerita [Kluge 2012]
- (1E)-prop-1-en-1-ylbenzene + H2O2 -> 2-methyl-3-phenyloxirane + H2O (product: 71% conversion, 7% enantiomeric excess); Cyclocybe aegerita [Kluge 2012]
- (1Z)-prop-1-en-1-ylbenzene + H2O2 -> 2-methyl-3-phenyloxirane + H2O (product: 96% conversion, 29% enantiomeric excess); Cyclocybe aegerita [Kluge 2012]
- (prop-1-en-2-yl)benzene + H2O2 -> 2-methyl-2-phenyloxirane + H2O; Thermothelomyces thermophilus [Knorrscheidt 2021b]
- (R)-(+)-limonene + H2O2 -> ? + H2O (product: 76% epoxide products); Cyclocybe aegerita [Peter 2013]
- (R)-2-phenoxypropionic acid + H2O2 -> (R)-2-(4-hydroxyphenoxy)propionic acid + H2O; Coprinellus radians, Cyclocybe aegerita, Marasmius rotula [Hofrichter 2014]
- (S)-(-)-limonene + H2O2 -> ? + H2O (product: 85% epoxide products); Cyclocybe aegerita [Peter 2013]
- 1,2,3,4-tetrahydronaphthalene + H2O2 -> (1R)-1,2,3,4-tetrahydronaphthalen-1-ol (product: 85% conversion, 99% enantiomeric excess); Cyclocybe aegerita [Kluge 2012]
- 1,2,3,4-tetrahydronaphthalene + H2O2 -> (1R)-1,2,3,4-tetrahydronaphthalen-1-ol + H2O (reaction is performed by mutant enzyme L60F (74% ee)); Thermothelomyces thermophilus [Knorrscheidt 2021a]
- 1,2,3,4-tetrahydronaphthalene + H2O2 -> 3,4-dihydronaphthalen-1(2H)-one + H2O (reaction is performed by mutant enzyme F59Q/L60M/S159G/F154A); Thermothelomyces thermophilus [Knorrscheidt 2021a]
- 1,2-dihydronaphthalene + H2O2 -> 1,2-dihydronaphthalene oxide (product: main product, plus some 1-hydroxy-1,2-dihydronaphthalene and 2-hydroxy-1,2-dihydronaphthalene); Coprinellus radians [Kluge 2013]
- 1,2-dihydronaphthalene + H2O2 -> 1,2-dihydronaphthalene oxide (product: main product, plus some 1-hydroxy-1,2-dihydronaphthalene and 2-hydroxy-1,2-dihydronaphthalene. 1-Hydroxy-1,2-dihydronaphthalene and 2-hydroxy-1,2-dihydronaphthalene are aromatized and further epoxidized to naphthalene oxide, giving 95% 1-naphthol and 5% 2-naphthol as final products); Cyclocybe aegerita [Kluge 2013]
- 1,4-dimethoxybenzene + H2O2 -> 4-methoxyphenol + formaldehyde + H2O; Cyclocybe aegerita [Kinne 2009]
- 1,4-dimethoxybenzene + H2O2 -> ?; Cyclocybe aegerita [Poraj-Kobielska 2015]
- 1,4-dioxane + H2O2 -> 2-(2-hydroxyethoxy)acetaldehyde + H2O; Cyclocybe aegerita [Kinne 2009]
- 1-(methoxymethyl)-4-nitrobenzene + H2O2 -> 4-nitrobenzaldehyde + methanol + H2O; Cyclocybe aegerita [Kinne 2009]
- 1-butene + H2O2 -> but-3-en-2-ol + 2-ethyloxirane + H2O (product: 75% epoxide product); Cyclocybe aegerita [Peter 2013]
- 1-chloro-4-ethenylbenzene + H2O2 -> (2R)-2-(4-chlorophenyl)oxirane + H2O; Hypoxylon sp. EC38 [Rotilio 2021]
- 1-heptene + H2O2 -> hept-1-en-3-ol + 2-pentyloxirane + H2O (product: 88% epoxide product); Cyclocybe aegerita [Peter 2013]
- 1-hexene + H2O2 -> hex-1-en-3-ol + 2-butyloxirane + H2O (product: 50% epoxide product); Cyclocybe aegerita [Peter 2013]
- 1-methyl-1-cyclohexene + H2O2 -> 3-methylcyclohex-3-en-1-ol + 1-methyl-7-oxabicyclo[4.1.0]heptane + H2O (product: 70% epoxide product); Cyclocybe aegerita [Peter 2013]
- 1-methyl-1H-indene + H2O2 -> (1aS,6aR)-6-methyl-6,6a-dihydro-1aH-indeno[1,2-b]oxirene + H2O (product: 96% conversion, 2.3% enantiomeric excess); Cyclocybe aegerita [Kluge 2012]
- 1-methylcyclohexene + H2O2 -> 1-methyl-7-oxabicyclo[4.1.0]heptane + H2O; Thermothelomyces thermophilus [Knorrscheidt 2021b]
- 1-methylnaphthalene + H2O2 -> monohydroxylated 1-methylnaphthalene + dihydroxylated 1-methylnaphthalene + H2O (product: monohydroxylated 1-methylnaphthalene and dihydroxylated 1-methylnaphthalene are the main metabolites); Cyclocybe aegerita, Coprinellus radians [Aranda 2010]
- 1-octene + H2O2 -> oct-1-en-3-ol + 2-hexyloxirane + H2O (product: 55% epoxide product); Cyclocybe aegerita [Peter 2013]
- 1-pentene + H2O2 -> pent-1-en-3-ol + 2-propyloxirane + H2O (product: 31% epoxide product); Cyclocybe aegerita [Peter 2013]
- 1-phenylethanol + H2O2 -> 1-phenylethanone + H2O; Hypoxylon sp. EC38 [Rotilio 2021]
- 1-pyrenol + H2O2 -> 1,8-dihydroxypyrene + 1,6-dihydroxypyrene + H2O; Cyclocybe aegerita, Coprinellus radians [Aranda 2010]
- 10-hydroxy-alpha-damascone + H2O2 -> 4-oxo-4-(2,6,6-trimethylcyclohex-2-en-1-yl)but-2-enal + H2O; Coprinopsis cinerea, Humicola insolens, Chaetomium globosum, Cyclocybe aegerita, Marasmius rotula, Daldinia caldariorum, Cyclocybe aegerita TM-A1, Chaetomium globosum DSM 62110, Marasmius rotula DSM 25031 [Babot 2020]
- 10-hydroxy-beta-damascone + H2O2 -> 4-oxo-4-(2,6,6-trimethylcyclohex-1-en-1-yl)but-2-enal + H2O; Coprinopsis cinerea, Humicola insolens, Chaetomium globosum, Cyclocybe aegerita, Marasmius rotula, Daldinia caldariorum, Cyclocybe aegerita TM-A1, Chaetomium globosum DSM 62110, Marasmius rotula DSM 25031 [Babot 2020]
- 11-deoxycortisol + H2O2 -> ? + H2O (Reichstein's substance S); Marasmius rotula, Marasmius wettsteinii, Marasmius wettsteinii DSM 106021 [Ullrich 2018]
- 12-(4-nitrophenoxy)dodecanoic acid + H2O2 -> ?; Cyclocybe aegerita [Molina-Espeja 2014]
- 2 2,6-dimethoxyphenol + 2 H2O2 -> cerugilone + 2 H2O; Coprinellus radians, Cyclocybe aegerita, Marasmius rotula [Hofrichter 2014]
- 2 2,6-dimethoxyphenol + 2 H2O2 -> cerulignone + 2 H2O; Cyclocybe aegerita [Kluge 2007, Molina-Espeja 2016]
- 2 2,6-dimethoxyphenol + 2 H2O2 -> coerulignone + 2 H2O; Marasmius rotula [Groebe 2011]
- 2,2'-azino-bis(3-ethylbenzothiazoline-6-sulfonic acid) + H2O2 -> (not stated); Candolleomyces aberdarensis [de Santos 2021]
- 2,2'-azino-bis(3-ethylbenzothiazoline-6-sulfonic acid) + H2O2 -> ?; Cyclocybe aegerita [Martin-Diaz 2021]
- 2,2'-azinobis(3-ethylbenzthiazoline-6-sulfonic acid) + H2O2 -> ?; Cyclocybe aegerita [Kluge 2007]
- 2,2'-azinobis(3-ethylbenzthiazoline-6-sulfonic acid) + H2O2 -> ? + H2O; Marasmius rotula [Groebe 2011]
- 2,2'-azinobis(3-ethylbenzthiazoline-6-sulfonic acid) + H2O2 -> oxidized 2,2'-azinobis(3-ethylbenzthiazoline-6-sulfonic acid) + H2O; Cyclocybe aegerita, Chaetomium globosum, Chaetomium globosum ATCC 6205, Coprinellus radians, Marasmius rotula, Coprinopsis cinerea, Hypoxylon sp. EC38 [Molina-Espeja 2014, Molina-Espeja 2016, Kiebist 2017, Hofrichter 2014, Molina-Espeja 2015, Karich 2016, Mate 2017, Rotilio 2021, Bormann 2021]
- 2,2'-azinobis-(3-ethylbenzothiazoline-6-sulfonate) + H2O2 -> ?; Coprinellus radians [Anh 2007]
- 2,2'-azinobis-(3-ethylbenzothiazoline-6-sulfonate) + H2O2 -> oxidized 2,2'-azinobis-(3-ethylbenzothiazoline-6-sulfonate) + H2O; Cyclocybe aegerita, Achaetomiella virescens, Daldinia caldariorum, Chaetomium globosum, Coprinellus radians, Marasmius rotula, Candolleomyces aberdarensis, Coprinopsis verticillata, Marasmius wettsteinii [Ullrich 2004, Linde 2020, Kinner 2021]
- 2,2'-azinobis-(3-ethylbenzothiazoline-6-sulfonate) + H2O2 -> oxidized 2,2'-azinobis-(3-ethylbenzothiazoline-6-sulfonate) + H2O + H2O; Cyclocybe aegerita [Mireles 2021]
- 2,3-dihydro-1H-indene + H2O2 -> (1R)-2,3-dihydro-1H-inden-1-ol + H2O (product: 77% conversion, 87% enantiomeric excess); Cyclocybe aegerita [Kluge 2012]
- 2,3-dihydro-1H-indene + H2O2 -> (1R)-2,3-dihydro-1H-inden-1-ol + H2O (reaction is performed by mutant enzyme L60F (95% ee)); Thermothelomyces thermophilus [Knorrscheidt 2021a]
- 2,3-dihydro-1H-indene + H2O2 -> 2,3-dihydro-1H-inden-1-one + H2O (reaction is performed by mutant enzyme L60F); Thermothelomyces thermophilus [Knorrscheidt 2021a]
- 2,3-dimethyl-2-butene + H2O2 -> 2,2,3,3-tetramethyloxirane + H2O (product: sole product); Cyclocybe aegerita [Peter 2013]
- 2,3-dimethylbutane + H2O2 -> 2,3-dimethyl-butan-2-ol + H2O; Coprinellus radians, Cyclocybe aegerita, Marasmius rotula [Hofrichter 2014]
- 2,6-dimethoxyphenol + H2O2 -> (not stated); Candolleomyces aberdarensis [de Santos 2021]
- 2,6-dimethoxyphenol + H2O2 -> ?; Coprinellus radians, Cyclocybe aegerita, Chaetomium globosum, Chaetomium globosum ATCC 6205, Hypoxylon sp. EC38, Coprinopsis cinerea, Leptoxyphium fumago, Marasmius rotula, Thermothelomyces thermophilus, Galerina marginata [Anh 2007, Molina-Espeja 2014, Kiebist 2017, Rotilio 2021, Puellmann 2021]
- 2,6-dimethoxyphenol + H2O2 -> colored coerulignone + H2O; Chaetomium globosum, Coprinellus radians, Cyclocybe aegerita, Marasmius rotula, Candolleomyces aberdarensis, Coprinopsis verticillata, Marasmius wettsteinii [Kinner 2021]
- 2,6-dimethoxyphenol + H2O2 -> oxidized 2,6-dimethoxyphenol + H2O; Cyclocybe aegerita [Ullrich 2004]
- 2-(benzyloxy)ethanol + H2O2 -> ? + H2O; Cyclocybe aegerita [Mireles 2021]
- 2-(propan-2-yloxy)propane + H2O2 -> propan-2-one + propan-2-ol + H2O; Cyclocybe aegerita [Kinne 2009]
- 2-bromonaphthalene + H2O2 -> 6-bromonaphthalene-1,4-dione + 2-bromonaphthalene-1,4-dione + H2O (reaction is performed by mutant enzyme L60F/S159G/A161F); Thermothelomyces thermophilus [Knorrscheidt 2021a]
- 2-chloropyridine + H2O2 -> 2-chloropyridine N-oxide + H2O (26.1% conversion compared to pyridine); Cyclocybe aegerita [Ullrich 2008]
- 2-hydroxy-beta-ionone + H2O2 -> 2-oxo-beta-ionone + H2O; Coprinopsis cinerea, Humicola insolens, Chaetomium globosum, Cyclocybe aegerita, Marasmius rotula, Daldinia caldariorum, Cyclocybe aegerita TM-A1, Chaetomium globosum DSM 62110, Marasmius rotula DSM 25031 [Babot 2020]
- 2-methoxynaphthalene + H2O2 -> 6-methoxynaphthalene-1,4-dione + H2O (reaction is performed by mutant enzyme L60F/S159G/A161F); Thermothelomyces thermophilus [Knorrscheidt 2021a]
- 2-methyl-2-butene + H2O2 -> 2,2,3-trimethyloxirane + H2O (product: sole product); Cyclocybe aegerita [Peter 2013]
- 2-methyl-2-butene + H2O2 -> 2,3-epoxy-2-methylbutane + H2O; Coprinellus radians, Cyclocybe aegerita, Marasmius rotula [Hofrichter 2014]
- 2-methylnaphthalene + H2O2 -> 2-methylnaphthalene-1,4-dione + H2O (reaction is performed by mutant enzyme L60F/S159G/A161F); Thermothelomyces thermophilus [Knorrscheidt 2021a]
- 2-methylnaphthalene + H2O2 -> 2-naphthoic acid + monohydroxylated 2-methylnaphthalene + 2-naphthaldehyde + 2-naphthalene-methanol + monohydroxylated 2-naphthaldehyde + monohydroxylated 2-naphthoic acid + monohydroxylated 2-naphthalenemethanol + dihydroxylated 2-naphthalenemethanol + H2O (product: 2-naphthoic acid and monohydroxylated 2-methylnaphthalenes are the main metabolites); Cyclocybe aegerita, Coprinellus radians [Aranda 2010]
- 2-methylnaphthalene + H2O2 -> 6-methyl-4a,8a-dihydronaphthalene-1,4-dione + H2O (reaction is performed by the wild type enzyme); Thermothelomyces thermophilus [Knorrscheidt 2021a]
- 2-methylnaphthalene + H2O2 -> naphthalen-2-ylmethanol + H2O (reaction is performed by mutant enzyme L60F); Thermothelomyces thermophilus [Knorrscheidt 2021a]
- 2-methylpropene + H2O2 -> 2,2-dimethyloxirane + H2O (product: sole product); Cyclocybe aegerita [Peter 2013]
- 2-oxindole + H2O2 -> 5-hydroxy-2-oxindole + 6-hydroxy-2-oxindole + H2O; Coprinopsis cinerea, Humicola insolens, Cyclocybe aegerita [Ullrich 2021]
- 2-phenoxypropionic acid + H2O2 -> (R)-2-(4-hydroxyphenoxy)propionic acid + H2O (the enzyme hydroxylates 2-phenoxypropionic acid regioselectively at the para-position; product: the reaction yields the R-isomer of 2-(4-hydroxyphenoxy)propionic acid with an enantiomeric excess of 60%); Cyclocybe aegerita [Kinne 2008]
- 3,4-dimethoxybenzyl alcohol + H2O2 -> 3,4-dimethoxybenzaldehyde + H2O; Cyclocybe aegerita, Hypoxylon sp. EC38 [Kinne 2010, Poraj-Kobielska 2015, Rotilio 2021]
- 3,4-dimethoxybenzylmethyl ether + H2O2 -> 3,4-dimethoxybenzaldehyde + methanol + H2O; Coprinellus radians, Cyclocybe aegerita, Marasmius rotula [Hofrichter 2014]
- 3,5-dimethylpyridine + H2O2 -> 5-methyl-nicotinic alcohol + 5-methyl-nicotinic aldehyde + 3,5-dimethylpyridine N-oxide + H2O (143.4% conversion compared to pyridine; product: 3,5-dimethylpyridine N-oxide is less than 1% of the converted substrate); Cyclocybe aegerita [Ullrich 2008]
- 3-bromopyridine + H2O2 -> 3-bromopyridine N-oxide + H2O (61.8% conversion compared to pyridine); Cyclocybe aegerita [Ullrich 2008]
- 3-chloropyridine + H2O2 -> 3-chloropyridine N-oxide + nicotinic alcohol + nicotinic aldehyde + nicotinic acid + H2O (47.2% conversion compared to pyridine); Cyclocybe aegerita [Ullrich 2008]
- 3-cyanopyridine + H2O2 -> 3-cyanopyridine N-oxide + H2O (moderate substrate with 25.4% conversion compared to pyridine); Cyclocybe aegerita [Ullrich 2008]
- 3-fluoropyridine + H2O2 -> 3-fluoropyridine N-oxide + H2O (39.4% conversion compared to pyridine); Cyclocybe aegerita [Ullrich 2008]
- 3-hydroxy-alpha-damascone + H2O2 -> 3-oxo-alpha-damascone + H2O; Coprinopsis cinerea, Humicola insolens, Chaetomium globosum, Cyclocybe aegerita, Marasmius rotula, Daldinia caldariorum, Cyclocybe aegerita TM-A1, Chaetomium globosum DSM 62110, Marasmius rotula DSM 25031 [Babot 2020]
- 3-hydroxy-alpha-ionone + H2O2 -> 3-oxo-alpha-ionone + 3-hydroxy-2,3-didehydro-alpha-ionone; Coprinopsis cinerea, Humicola insolens, Chaetomium globosum, Cyclocybe aegerita, Marasmius rotula, Daldinia caldariorum, Cyclocybe aegerita TM-A1, Chaetomium globosum DSM 62110, Marasmius rotula DSM 25031 [Babot 2020]
- 3-hydroxyindoline + H2O2 -> indoxyl + H2O; Coprinopsis cinerea, Humicola insolens, Cyclocybe aegerita [Ullrich 2021]
- 3-iodopyridine + H2O2 -> 3-iodopyridine N-oxide + H2O (3-iodopyridine is slightly better oxidized than unsubstituted pyridine (102.2% conversion)); Cyclocybe aegerita [Ullrich 2008]
- 3-methylpyridine + H2O2 -> 3-methylpyridine N-oxide + H2O (98.4% conversion compared to pyridine); Cyclocybe aegerita [Ullrich 2008]
- 3-nitropyridine + H2O2 -> 3-nitropyridine N-oxide + H2O (moderate substrate with 5.4% conversion compared to pyridine); Cyclocybe aegerita [Ullrich 2008]
- 4-chloropyridine + H2O2 -> 4-chloropyridine N-oxide + H2O (4-chloropyridine is slightly better oxidized than unsubstituted pyridine (102.9% conversion)); Cyclocybe aegerita [Ullrich 2008]
- 4-ethoxy-3-methoxybenzyl alcohol + H2O2 -> 4-ethoxy-3-methoxybenzaldehyde + H2O; Cyclocybe aegerita [Hofrichter 2006]
- 4-ethylbenzoic acid + H2O2 -> 4-(1-hydroxyethyl)benzoic acid + H2O; Cyclocybe aegerita [Bormann 2021]
- 4-ethylbenzoic acid + H2O2 -> ?; Cyclocybe aegerita [Wang 2015]
- 4-hydroxy-beta-damascone + H2O2 -> 4-oxo-beta-damascone + H2O; Coprinopsis cinerea, Humicola insolens, Chaetomium globosum, Cyclocybe aegerita, Marasmius rotula, Daldinia caldariorum [Babot 2020]
- 4-hydroxy-beta-ionone + H2O2 -> 4-oxo-beta-ionone + H2O; Coprinopsis cinerea, Humicola insolens, Chaetomium globosum, Cyclocybe aegerita, Marasmius rotula, Daldinia caldariorum [Babot 2020]
- 4-hydroxy-trans-stilbene + H2O2 -> 4,4'-dihydroxy-trans-stilbene + H2O; Coprinopsis cinerea, Chaetomium globosum, Cyclocybe aegerita, Marasmius rotula [Aranda 2018a]
- 4-isopropylbenzoic acid + H2O2 -> ?; Cyclocybe aegerita [Wang 2015]
- 4-methyl-1-cyclohexene + H2O2 -> 3-methyl-7-oxabicyclo[4.1.0]heptane + 6-methylcyclohex-2-en-1-ol + H2O (product: 70% epoxide product); Cyclocybe aegerita [Peter 2013]
- 4-nitroanisole + H2O2 -> formaldehyde + 4-nitrophenol + H2O; Cyclocybe aegerita [Kinne 2009]
- 4-nitrobenzaldehyde + H2O2 -> 4-nitrobenzoic acid + H2O; Cyclocybe aegerita, Achaetomiella virescens, Daldinia caldariorum, Galerina marginata, Marasmius rotula, Marasmius wettsteinii, Marasmius wettsteinii DSM 106021 [Kinne 2010, Linde 2020, Lan 2021, Ullrich 2018]
- 4-nitrobenzyl alcohol + H2O2 -> 4-nitrobenzaldehyde + H2O; Cyclocybe aegerita [Kinne 2010]
- 4-nitrophenol + H2O2 -> 4-nitrocatechol + H2O; Cyclocybe aegerita [Peng 2010]
- 4-nitrotoluene + H2O2 -> 4-nitrobenzyl alcohol + H2O (APO hydroxylates 4-nitrotoluene to 4-nitrobenzyl alcohol, then to 4-nitrobenzaldehyde and then to 4-nitrobenzoic acid. The reactions proceed stepwise with total conversions of 12% for 4-nitrotoluene); Cyclocybe aegerita [Kinne 2010]
- 4-oxo-4-(2,6,6-trimethylcyclohex-1-en-1-yl)but-2-enal + H2O2 -> 4-oxo-4-(2,6,6-trimethylcyclohex-1-en-1-yl)but-2-enoic acid + H2O; Coprinopsis cinerea, Humicola insolens, Chaetomium globosum, Cyclocybe aegerita, Marasmius rotula, Daldinia caldariorum [Babot 2020]
- 4-oxo-4-(2,6,6-trimethylcyclohex-2-en-1-yl)but-2-enal + H2O2 -> 4-oxo-4-(2,6,6-trimethylcyclohex-2-en-1-yl)but-2-enoic acid + H2O; Coprinopsis cinerea, Humicola insolens, Chaetomium globosum, Cyclocybe aegerita, Marasmius rotula, Daldinia caldariorum [Babot 2020]
- 5-bromoindole + 5-bromoindoline + H2O2 -> 5,5'-dibromoindigo + H2O; Coprinopsis cinerea, Humicola insolens, Cyclocybe aegerita [Ullrich 2021]
- 5-hydroxymethylfurfural + H2O2 -> 2,5-furandicarboxylic acid + H2O; Cyclocybe aegerita, Cyclocybe aegerita DSM 22459 [Carro 2015]
- 5-nitro-1,3-benzodioxole + H2O2 -> (not stated); Candolleomyces aberdarensis [de Santos 2021]

Enzyme: EC 1.11.2.1: unspecific peroxygenase.
Class: Oxidoreductases > Acting on a peroxide as acceptor > Peroxygenases
Synonyms: 45 kDa peroxygenase/peroxidase, Agrocybe aegerita peroxidase, Agrocybe aegerita peroxidase/peroxygenase, Agrocybe aegerita peroxygenase, APO, aromatic peroxygenase, extracellular peroxygenase, haloperoxidase, haloperoxidase-peroxygenase, heme-thiolate peroxygenase, mushroom peroxygenase, P450st, PaDa-I, PII, unspecific heme peroxygenase, UPO, UPO-I, UPO-II, UPO1
Protein:
- Cyclocybe aegerita, Coprinellus radians, Marasmius rotula, Coprinopsis cinerea, Sulfurisphaera tokodaii, Sulfurisphaera tokodaii 7, Cyclocybe aegerita DSM 22459, Thermothelomyces thermophilus, Achaetomiella virescens, Cyclocybe aegerita TM-A1, Daldinia caldariorum, Candolleomyces aberdarensis, Chaetomium globosum, Chaetomium globosum DSM 62110, Humicola insolens, Galerina marginata, Leptoxyphium fumago, Coprinopsis verticillata, Marasmius wettsteinii, Marasmius rotula DSM 25031, Marasmius wettsteinii DSM 106021 [Hofrichter 2006, Piontek 2010, Kluge 2007, Kluge 2009, Aranda 2009, Kinne 2010, Ullrich 2009, Ullrich 2005, Kinne 2009, Kinne 2008, Groebe 2011, Yarman 2012, Babot 2013, Peter 2013, Hayakawa 2014a, Kluge 2012, Kluge 2013, Poraj-Kobielska 2015, Kiebist 2015, Lucas 2015, Hofrichter 2014, Molina-Espeja 2015, Carro 2015, Peter 2014, Karich 2016]
- further papers [Knorrscheidt 2021a, Gonzalez-Benjumea 2021, Linde 2020, de Santos 2021, Bormann 2021, Faiza 2019, Knorrscheidt 2021b, Aranda 2018a, Aranda 2019, Ullrich 2021, Aranda 2018b, Puellmann 2021, Kinner 2021, Lan 2021, Babot 2020, Ullrich 2018]
- strain A1; Cyclocybe aegerita [Peng 2010]
- strain DSMZ 888; Coprinellus radians [Anh 2007, Aranda 2010]
- strain TMA1 (DSMZ 22459); Cyclocybe aegerita [Aranda 2010]
- strain TMA1, synonym of Agrocybe cylindracea, black poplar mushroom; Cyclocybe aegerita [Ullrich 2004]
- synonym Agrocybe cylindrical, strain A 1; Cyclocybe aegerita [Ullrich 2008]
- synonym Chaetomium virescens; Achaetomiella virescens [Linde 2020]
- synonym Cyclocybe aegerita strain DSM 22459; Cyclocybe aegerita, Cyclocybe aegerita TM-A1 [Babot 2020]
- A0A023H437; Marasmius rotula, Marasmius rotula DSM 25031 [Aranda 2018a, Aranda 2019, Kinner 2021, Ullrich 2018]
- A0A1Y2TH07; Hypoxylon sp. EC38 [Rotilio 2021]
- APO1 (B9W4V6); Cyclocybe aegerita, Cyclocybe aegerita TM-A1 [Karich 2013, Molina-Espeja 2014, Molina-Espeja 2016, Hofrichter 2014, Peter 2014, Karich 2016, Wang 2015, Mate 2017, Martin-Diaz 2021, Aranda 2018a, Aranda 2019, Kinner 2021, Mireles 2021, Ullrich 2018, Jacob 2021]
- APO1 (B9W4V6) (strains TM-A1 and CBS 127.88 (CBS 127.88 secretes 50-100 times less peroxygenase than strain TM-A1)); Cyclocybe aegerita [Pecyna 2009]
- CHGG_00319 (Q2HHI5); Chaetomium globosum, Chaetomium globosum ATCC 6205 [Kiebist 2017]
- cyp119 (Q972I2); Sulfurisphaera tokodaii, Sulfurisphaera tokodaii 7 [Hayakawa 2014b]

References:
[Hofrichter 2006] Hofrichter, M.; Ullrich, R. Heme-thiolate haloperoxidases: versatile biocatalysts with biotechnological and environmental significance (2006), Appl. Microbiol. Biotechnol., 71, 276-288.
[Piontek 2010] Piontek, K.; Ullrich, R.; Liers, C.; Diederichs, K.; Plattner, D.A.; Hofrichter, M. Crystallization of a 45 kDa peroxygenase/peroxidase from the mushroom Agrocybe aegerita and structure determination by SAD utilizing only the haem iron (2010), Acta Crystallogr. Sect. F, 66, 693-698.
[Ullrich 2004] Ullrich, R.; Nuske, J.; Scheibner, K.; Spantzel, J.; Hofrichter, M. Novel haloperoxidase from the agaric basidiomycete Agrocybe aegerita oxidizes aryl alcohols and aldehydes (2004), Appl. Environ. Microbiol., 70, 4575-4581.
[Anh 2007] Anh, D.H.; Ullrich, R.; Benndorf, D.; Svatos, A.; Muck, A.; Hofrichter, M. The coprophilous mushroom Coprinus radians secretes a haloperoxidase that catalyzes aromatic peroxygenation (2007), Appl. Environ. Microbiol., 73, 5477-5485.
[Kluge 2007] Kluge, M.G.; Ullrich, R.; Scheibner, K.; Hofrichter, M. Spectrophotometric assay for detection of aromatic hydroxylation catalyzed by fungal haloperoxidase-peroxygenase (2007), Appl. Microbiol. Biotechnol., 75, 1473-1478.
[Kluge 2009] Kluge, M.; Ullrich, R.; Dolge, C.; Scheibner, K.; Hofrichter, M. Hydroxylation of naphthalene by aromatic peroxygenase from Agrocybe aegerita proceeds via oxygen transfer from H2O2 and intermediary epoxidation (2009), Appl. Microbiol. Biotechnol., 81, 1071-1076.
[Aranda 2009] Aranda, E.; Kinne, M.; Kluge, M.; Ullrich, R.; Hofrichter, M. Conversion of dibenzothiophene by the mushrooms Agrocybe aegerita and Coprinellus radians and their extracellular peroxygenases (2009), Appl. Microbiol. Biotechnol., 82, 1057-1066.
[Pecyna 2009] Pecyna, M.J.; Ullrich, R.; Bittner, B.; Clemens, A.; Scheibner, K.; Schubert, R.; Hofrichter, M. Molecular characterization of aromatic peroxygenase from Agrocybe aegerita (2009), Appl. Microbiol. Biotechnol., 84, 885-897.
[Kinne 2010] Kinne, M.; Zeisig, C.; Ullrich, R.; Kayser, G.; Hammel, K.E.; Hofrichter, M. Stepwise oxygenations of toluene and 4-nitrotoluene by a fungal peroxygenase (2010), Biochem. Biophys. Res. Commun., 397, 18-21.
[Aranda 2010] Aranda, E.; Ullrich, R.; Hofrichter, M. Conversion of polycyclic aromatic hydrocarbons, methyl naphthalenes and dibenzofuran by two fungal peroxygenases (2010), Biodegradation, 21, 267-281.
[Ullrich 2009] Ullrich, R.; Liers, C.; Schimpke, S.; Hofrichter, M. Purification of homogeneous forms of fungal peroxygenase (2009), Biotechnol. J., 4, 1619-1626.
[Peng 2010] Peng, L.; Wollenberger, U.; Hofrichter, M.; Ullrich, R.; Scheibner, K.; Scheller, F.W. Bioelectrocatalytic properties of Agrocybe aegerita peroxygenase (2010), Electrochim. Acta, 55, 7809-7813.
[Ullrich 2005] Ullrich, R.; Hofrichter, M. The haloperoxidase of the agaric fungus Agrocybe aegerita hydroxylates toluene and naphthalene (2005), FEBS Lett., 579, 6247-6250.
[Ullrich 2008] Ullrich, R.; Dolge, C.; Kluge, M.; Hofrichter, M. Pyridine as novel substrate for regioselective oxygenation with aromatic peroxygenase from Agrocybe aegerita (2008), FEBS Lett., 582, 4100-4106.
[Kinne 2009] Kinne, M.; Poraj-Kobielska, M.; Ralph, S.A.; Ullrich, R.; Hofrichter, M.; Hammel, K.E. Oxidative cleavage of diverse ethers by an extracellular fungal peroxygenase (2009), J. Biol. Chem., 284, 29343-29349.
[Kinne 2008] Kinne, M.; Ullrich, R.; Hammel, K.E.; Scheibner, K.; Hofrichter, M. Regioselective preparation of (R)-2-(4-hydroxyphenoxy)propionic acid with a fungal peroxygenase (2008), Tetrahedron Lett., 49, 5950-5953.
[Groebe 2011] Groebe, G.; Ullrich, R.; Pecyna, M.J.; Kapturska, D.; Friedrich, S.; Hofrichter, M.; Scheibner, K. High-yield production of aromatic peroxygenase by the agaric fungus Marasmius rotula (2011), AMB Express, 1, 31.
[Karich 2013] Karich, A.; Kluge, M.; Ullrich, R.; Hofrichter, M. Benzene oxygenation and oxidation by the peroxygenase of Agrocybe aegerita (2013), AMB Express, 3, 5.
[Yarman 2012] Yarman, A.; Groebe, G.; Neumann, B.; Kinne, M.; Gajovic-Eichelmann, N.; Wollenberger, U.; Hofrichter, M.; Ullrich, R.; Scheibner, K.; Scheller, F.W. The aromatic peroxygenase from Marasmius rutola - a new enzyme for biosensor applications (2012), Anal. Bioanal. Chem., 402, 405-412.
[Babot 2013] Babot, E.D.; del Rio, J.C.; Kalum, L.; Martinez, A.T.; Gutierrez, A. Oxyfunctionalization of aliphatic compounds by a recombinant peroxygenase from Coprinopsis cinerea (2013), Biotechnol. Bioeng., 110, 2323-2332.
[Peter 2013] Peter, S.; Kinne, M.; Ullrich, R.; Kayser, G.; Hofrichter, M. Epoxidation of linear, branched and cyclic alkenes catalyzed by unspecific peroxygenase (2013), Enzyme Microb. Technol., 52, 370-376.
[Hayakawa 2014a] Hayakawa, S.; Matsumura, H.; Nakamura, N.; Yohda, M.; Ohno, H. Identification of the rate-limiting step of the peroxygenase reactions catalyzed by the thermophilic cytochrome P450 from Sulfolobus tokodaii strain 7 (2014), FEBS J., 281, 1409-1416.
[Kluge 2012] Kluge, M.; Ullrich, R.; Scheibner, K.; Hofrichter, M. Stereoselective benzylic hydroxylation of alkylbenzenes and epoxidation of styrene derivatives catalyzed by the peroxygenase of Agrocybe aegerita (2012), Green Chem., 14, 440-446.
[Kluge 2013] Kluge, M.; Ullrich, R.; Scheibner, K.; Hofrichter, M. Formation of naphthalene hydrates in the enzymatic conversion of 1,2-dihydronaphthalene by two fungal peroxygenases and subsequent naphthalene formation (2013), J. Mol. Catal. B, 103, 56-60.
[Molina-Espeja 2014] Molina-Espeja, P.; Garcia-Ruiz, E.; Gonzalez-Perez, D.; Ullrich, R.; Hofrichter, M.; Alcalde, M. Directed evolution of unspecific peroxygenase from Agrocybe aegerita (2014), Appl. Environ. Microbiol., 80, 3496-3507 .
[Poraj-Kobielska 2015] Poraj-Kobielska, M.; Peter, S.; Leonhardt, S.; Ullrich, R.; Scheibner, K.; Hofrichter, M. Immobilization of unspecific peroxygenases (EC 1.11.2.1) in PVA/PEG gel and hollow fiber modules (2015), Biochem. Eng. J., 98, 144-150 .
[Kiebist 2015] Kiebist, J.; Holla, W.; Heidrich, J.; Poraj-Kobielska, M.; Sandvoss, M.; Simonis, R.; Groebe, G.; Atzrodt, J.; Hofrichter, M.; Scheibner, K. One-pot synthesis of human metabolites of SAR548304 by fungal peroxygenases (2015), Bioorg. Med. Chem., 23, 4324-4332 .
[Lucas 2015] Lucas, F.; Babot, E.; Canellas, M.; Del Rio, J.; Kalum, L.; Ullrich, R.; Hofrichter, M.; Guallar, V.; Martinez, A.; Gutierrez, A. Molecular determinants for selective C25-hydroxylation of vitamins D2 and D3 by fungal peroxygenases (2015), Catal. Sci. Technol., 6, 288-295 .
[Molina-Espeja 2016] Molina-Espeja, P.; Canellas, M.; Plou, F.J.; Hofrichter, M.; Lucas, F.; Guallar, V.; Alcalde, M. Synthesis of 1-naphthol by a natural peroxygenase engineered by directed evolution (2016), ChemBioChem, 17, 341-349 .
[Kiebist 2017] Kiebist, J.; Schmidtke, K.U.; Zimmermann, J.; Kellner, H.; Jehmlich, N.; Ullrich, R.; Zaender, D.; Hofrichter, M.; Scheibner, K. A peroxygenase from Chaetomium globosum catalyzes the selective oxygenation of testosterone (2017), ChemBioChem, 18, 563-569 .
[Hofrichter 2014] Hofrichter, M.; Ullrich, R. Oxidations catalyzed by fungal peroxygenases (2014), Curr. Opin. Chem. Biol., 19, 116-125 .
[Molina-Espeja 2015] Molina-Espeja, P.; Ma, S.; Mate, D.M.; Ludwig, R.; Alcalde, M. Tandem-yeast expression system for engineering and producing unspecific peroxygenase (2015), Enzyme Microb. Technol., 73-74, 29-33 .
[Carro 2015] Carro, J.; Ferreira, P.; Rodriguez, L.; Prieto, A.; Serrano, A.; Balcells, B.; Arda, A.; Jimenez-Barbero, J.; Gutierrez, A.; Ullrich, R.; Hofrichter, M.; Martinez, A.T. 5-hydroxymethylfurfural conversion by fungal aryl-alcohol oxidase and unspecific peroxygenase (2015), FEBS J., 282, 3218-3229 .
[Peter 2014] Peter, S.; Karich, A.; Ullrich, R.; Groebe, G.; Scheibner, K.; Hofrichter, M. Enzymatic one-pot conversion of cyclohexane into cyclohexanone Comparison of four fungal peroxygenases (2014), J. Mol. Catal. B, 103, 47-51 .
[Karich 2016] Karich, A.; Scheibner, K.; Ullrich, R.; Hofrichter, M. Exploring the catalase activity of unspecific peroxygenases and the mechanism of peroxide-dependent heme destruction (2016), J. Mol. Catal. B, 134, 238-246 .
[Wang 2015] Wang, X.; Ullrich, R.; Hofrichter, M.; Groves, J.T. Heme-thiolate ferryl of aromatic peroxygenase is basic and reactive (2015), Proc. Natl. Acad. Sci. USA, 112, 3686-3691 .
[Mate 2017] Mate, D.M.; Palomino, M.A.; Molina-Espeja, P.; Martin-Diaz, J.; Alcalde, M. Modification of the peroxygenative peroxidative activity ratio in the unspecific peroxygenase from Agrocybe aegerita by structure-guided evolution (2017), Protein Eng. Des. Sel., 30, 191-198 .
[Hayakawa 2014b] Hayakawa, S.; Matsumura, H.; Nakamura, N.; Yohda, M.; Ohno, H. Identification of the rate-limiting step of the peroxygenase reactions catalyzed by the thermophilic cytochrome P450 from Sulfolobus tokodaii strain 7 (2014), FEBS J., 281, 1409-1416 .
[Rotilio 2021] Rotilio, L.; Swoboda, A.; Ebner, K.; Rinnofner, C.; Glieder, A.; Kroutil, W.; Mattevi, A. Structural and biochemical studies enlighten the unspecific peroxygenase from Hypoxylon sp. EC38 as an efficient oxidative biocatalyst (2021), ACS Catal., 11, 11511-11525 .
[Knorrscheidt 2021a] Knorrscheidt, A.; Soler, J.; Huenecke, N.; Puellmann, P.; Garcia-Borras, M.; Weissenborn, M.J. Accessing chemo- and regioselective benzylic and aromatic oxidations by protein engineering of an unspecific peroxygenase (2021), ACS Catal., 11, 7327-7338 .
[Gonzalez-Benjumea 2021] Gonzalez-Benjumea, A.; Linde, D.; Carro, J.; Ullrich, R.; Hofrichter, M.; Martinez, A.; Gutierrez, A. Regioselective and stereoselective epoxidation of n-3 and n-6 fatty acids by fungal peroxygenases (2021), Antioxidants (Basel), 10, 1888 .
[Linde 2020] Linde, D.; Olmedo, A.; Gonzalez-Benjumea, A.; Estevez, M.; Renau-Minguez, C.; Carro, J.; Fernandez-Fueyo, E.; Gutierrez, A.; Martinez, A. Two new unspecific peroxygenases from heterologous expression of fungal genes in Escherichia coli (2020), Appl. Environ. Microbiol., 86, e02899-19 .
[de Santos 2021] de Santos, P.; Hoang, M.; Kiebist, J.; Kellner, H.; Ullrich, R.; Scheibner, K.; Hofrichter, M.; Liers, C.; Alcalde, M. Functional expression of two unusual acidic peroxygenases from Candolleomyces aberdarensis in yeasts by adopting evolved secretion mutations (2021), Appl. Environ. Microbiol., 87, 1-14 .
[Martin-Diaz 2021] Martin-Diaz, J.; Molina-Espeja, P.; Hofrichter, M.; Hollmann, F.; Alcalde, M. Directed evolution of unspecific peroxygenase in organic solvents (2021), Biotechnol. Bioeng., 118, 3002-3014 .
[Bormann 2021] Bormann, S.; Hertweck, D.; Schneider, S.; Bloh, J.Z.; Ulber, R.; Spiess, A.C.; Holtmann, D. Modeling and simulation-based design of electroenzymatic batch processes catalyzed by unspecific peroxygenase from A. aegerita (2021), Biotechnol. Bioeng., 118, 7-16 .
[Faiza 2019] Faiza, M.; Huang, S.; Lan, D.; Wang, Y. New insights on unspecific peroxygenases Superfamily reclassification and evolution (2019), BMC Evol. Biol., 19, 76 .
[Knorrscheidt 2021b] Knorrscheidt, A.; Soler, J.; Huenecke, N.; Puellmann, P.; Garcia-Borras, M.; Weissenborn, M. Simultaneous screening of multiple substrates with an unspecific peroxygenase enabled modified alkane and alkene oxyfunctionalisations (2021), Catal. Sci. Technol., 11, 6058-6064 .
[Aranda 2018a] Aranda, C.; Ullrich, R.; Kiebist, J.; Scheibner, K.; Del Rio, J.; Hofrichter, M.; Martinez, A.; Gutierrez, A. Selective synthesis of the resveratrol analogue 4,4'-dihydroxy-trans-stilbene and stilbenoids modification by fungal peroxygenases (2018), Catal. Sci. Technol., 8, 2394-2401 .
[Aranda 2019] Aranda, C.; Municoy, M.; Guallar, V.; Kiebist, J.; Scheibner, K.; Ullrich, R.; Del Rio, J.; Hofrichter, M.; Martinez, A.; Gutierrez, A. Selective synthesis of 4-hydroxyisophorone and 4-ketoisophorone by fungal peroxygenases (2019), Catal. Sci. Technol., 9, 1398-1405 .
[Ullrich 2021] Ullrich, R.; Poraj-Kobielska, M.; Herold-Majumdar, O.; Vind, J.; Hofrichter, M. Synthesis of indigo-dyes from indole derivatives by unspecific peroxygenases and their application for in-situ dyeing (2021), Catalysts, 11, 1495 .
[Aranda 2018b] Aranda, C.; Olmedo, A.; Kiebist, J.; Scheibner, K.; del Rio, J.; Martinez, A.; Gutierrez, A. Selective epoxidation of fatty acids and fatty acid methyl esters by fungal peroxygenases (2018), ChemCatChem, 10, 3964-3968 .
[Puellmann 2021] Puellmann, P.; Knorrscheidt, A.; Muench, J.; Palme, P.; Hoehenwarter, W.; Marillonnet, S.; Alcalde, M.; Westermann, B.; Weissenborn, M. A modular two yeast species secretion system for the production and preparative application of unspecific peroxygenases (2021), Commun. Biol., 4, 562 .
[Kinner 2021] Kinner, A.; Rosenthal, K.; Luetz, S. Identification and expression of new unspecific peroxygenases - Recent advances, challenges and opportunities (2021), Front. Bioeng. Biotechnol., 9, 705630 .
[Lan 2021] Lan, D.; Nie, X.; Ma, Y.; Wang, Y. Recombinant expression and biochemical characterization of unspecific peroxygenase GmaUPOJ (2021), Huanan Ligong Daxue Xuebao, 49, 22-28 .
[Babot 2020] Babot, E.; Aranda, C.; Del Rio, J.; Ullrich, R.; Kiebist, J.; Scheibner, K.; Hofrichter, M.; Martinez, A.; Gutierrez, A. Selective oxygenation of ionones and damascones by fungal peroxygenases (2020), J. Agric. Food Chem., 68, 5375-5383 .
[Mireles 2021] Mireles, R.; Ramirez-Ramirez, J.; Alcalde, M.; Ayala, M. Ether oxidation by an evolved fungal heme-peroxygenase Insights into substrate recognition and reactivity (2021), J. Fungi (Basel), 7, 608.
[Ullrich 2018] Ullrich, R.; Poraj-Kobielska, M.; Scholze, S.; Halbout, C.; Sandvoss, M.; Pecyna, M.J.; Scheibner, K.; Hofrichter, M. Side chain removal from corticosteroids by unspecific peroxygenase (2018), J. Inorg. Biochem., 183, 84-93 .
[Jacob 2021] Jacob, S.; Bormann, S.; Becker, M.; Antelo, L.; Holtmann, D.; Thines, E. Magnaporthe oryzae as an expression host for the production of the unspecific peroxygenase AaeUPO from the basidiomycete Agrocybe aegerita (2021), MicrobiologyOpen, 10, e1229 .